Interferon alpha-1/13 (gene IFNA1, UniProt P01562, HMDBP14011); also called IFN-alpha-1/13, Interferon alpha-D, LeIF D

Organism: Homo sapiens
Specific function: Produced by macrophages, IFN-alpha have antiviral activities. Interferon stimulates the production of two enzymes: a protein kinase and an oligoadenylate synthetase.
Domains: Interferon (PF00143)

Associated metabolites:
Oligoadenylate

Pathways:
Autoimmune thyroid disease (map05320); Coronavirus disease - COVID-19 (map05171); Cytokine-cytokine receptor interaction (map04060); Cytosolic DNA-sensing pathway (map04623); Epstein-Barr virus infection (map05169); Hepatitis B (map05161); Hepatitis C (map05160); Herpes simplex virus 1 infection (map05168); Human cytomegalovirus infection (map05163); Human immunodeficiency virus 1 infection (map05170); Human papillomavirus infection (map05165); Influenza A (map05164); JAK-STAT signaling pathway (map04630); Kaposi sarcoma-associated herpesvirus infection (map05167); Lipid and atherosclerosis (map05417); Measles (map05162); Natural killer cell mediated cytotoxicity (map04650); Necroptosis (map04217); NOD-like receptor signaling pathway (map04621); PI3K-Akt signaling pathway (map04151); RIG-I-like receptor signaling pathway (map04622); Toll-like receptor signaling pathway (map04620); Tuberculosis (map05152)

Gene Ontology:
Biological process: cytokine-mediated signaling pathway; T cell activation involved in immune response; positive regulation of peptidyl-serine phosphorylation of STAT protein; natural killer cell activation involved in immune response; adaptive immune response; B cell proliferation; type I interferon-mediated signaling pathway; defense response to virus; response to exogenous dsRNA; humoral immune response; blood coagulation; B cell differentiation
Cellular component: extracellular region; extracellular space
Molecular function: cytokine activity; type I interferon receptor binding

References:
PMID 15489334, PMID 15164053, PMID 6163083, PMID 1634550, PMID 9425112, PMID 2985969, PMID 4057246, PMID 6157600, PMID 6157095, PMID 6479148, PMID 20857263, PMID 6310510, PMID 11032395, PMID 22307521